Reactions with no subsystem in Saccharomyces cerevisiae S288C (part 1 of 15)
Subsystem of Dikicioglu2018 - Genome-scale metabolic model of Saccharomyces cerevisiae including comprehensive iron metabolism network (BioModels MODEL1709260000), a genome-scale metabolic model of Saccharomyces cerevisiae S288C. It holds 1799 reactions and 382 genes.

1. 2,3-diketo-5-methylthio-1-phosphopentane degradation reaction (r_0013)
   5-(methylsulfanyl)-2,3-dioxopentyl phosphate + 3 H2O -> 4-methylthio-2-oxobutanoate + formate + 6 H+ + phosphate  (cytoplasm)
   Genes: UTR4 [YEL038W] and ADI1 [YMR009W]
   Evidence: PMID 14506228

2. 2,5-diamino-6-ribitylamino-4(3H)-pyrimidinone 5'-phosphate deaminase (r_0014)
   2,5-diamino-6-(5-phosphono)ribitylamino-4(3H)-pyrimidinone + H+ + H2O -> 5-amino-6-(5-phosphoribitylamino)uracil + ammonium  (cytoplasm)
   Genes: RIB2 [YOL066C]
   Evidence: PMID 9068650

3. pyrimidine phosphatase (r_2030)
   5-amino-6-(5-phosphoribitylamino)uracil + H2O -> 5-amino-6-(D-ribitylamino)uracil + phosphate  (cytoplasm)

4. 3',5'-cyclic-nucleotide phosphodiesterase (r_0034)
   3',5'-cyclic dAMP + H2O -> dAMP + H+  (cytoplasm)
   Genes: PDE2 [YOR360C]

5. 5'-nucleotidase (dAMP) (r_1614)
   dAMP + H2O -> 2'-deoxyadenosine + phosphate  (cytoplasm)

6. deoxyadenosine deaminase (r_0328)
   2'-deoxyadenosine + H+ + H2O -> 2'-deoxyinosine + ammonium  (cytoplasm)
   Genes: AAH1 [YNL141W]

7. deoxyadenylate kinase (r_1729)
   ATP + dAMP <-> ADP + dADP  (cytoplasm)

8. guanylate kinase (GMP:dATP) (r_0529)
   dATP + GMP <-> dADP + GDP  (cytoplasm)
   Genes: GUK1 [YDR454C]

9. dADP deamination (r_1725)
   dADP + H+ + H2O -> ammonium + dIDP  (cytoplasm)

10. yeast 5 biomass pseudoreaction (r_2110)
   1.14 (1->3)-beta-D-glucan + 0.051 AMP + 59.3 ATP + 0.05 CMP + 0.00359 dAMP + 0.00243 dCMP + 0.00243 dGMP + 0.00359 dTMP + 0.519 glycogen + 0.051 GMP + 59.3 H2O + 0.357 L-alanine + 0.136 L-arginine + 0.172 L-asparagine + 0.172 L-aspartate + 0.0429 L-cysteine + 0.268 L-glutamate + 0.268 L-glutamine + 0.325 L-glycine + 0.075 L-histidine + 0.172 L-isoleucine + 0.25 L-leucine + 0.239 L-lysine + 0.05 L-methionine + 0.114 L-phenylalanine + 0.129 L-proline + 0.254 L-serine + 0.197 L-threonine + 0.028 L-tryptophan + 0.0965 L-tyrosine + 0.257 L-valine + lipid + 0.821 mannan + 0.0009 riboflavin + 0.02 sulphate + 0.0234 trehalose + 0.067 UMP -> 59.3 ADP + biomass + 58.7 H+ + 59.3 phosphate  (cytoplasm)
   Evidence: PMID 22663945 Closed in the default model.

11. 3',5'-cyclic-nucleotide phosphodiesterase (r_0035)
   3',5'-cyclic IMP + H2O -> H+ + IMP  (cytoplasm)
   Genes: PDE2 [YOR360C]

12. 3',5'-cyclic-nucleotide phosphodiesterase (r_0037)
   3',5'-cyclic CMP + H2O -> CMP + H+  (cytoplasm)
   Genes: PDE2 [YOR360C]

13. 3-hydroxyanthranilate 3,4-dioxygenase (r_0058)
   3-hydroxyanthranilate + oxygen -> 2-amino-3-carboxymuconate-6-semialdehyde + H+  (cytoplasm)
   Genes: BNA1 [YJR025C]
   Evidence: PMID 9539135

14. spontaneous 2-amino-3-carboxymuconate-6-semialdehyde to quinolinate (r_2114)
   2-amino-3-carboxymuconate-6-semialdehyde -> quinolinate + H2O  (cytoplasm)
   Evidence: PMID 18205391

15. 3-isopropylmalate 3-methyltransferase (r_0059)
   (2R,3S)-3-isopropylmalate + S-adenosyl-L-methionine -> 3-hydroxy-2-isopropyl-4-methoxy-4-oxobutanoate + S-adenosyl-L-homocysteine  (cytoplasm)
   Genes: TMT1 [YER175C]
   Evidence: PMID 15147181

16. 3-methyl-2-oxobutanoate decarboxylase (r_0062)
   3-methyl-2-oxobutanoate + H+ -> carbon dioxide + isobutyraldehyde  (cytoplasm)
   Genes: PDC6 [YGR087C] or PDC1 [YLR044C] or PDC5 [YLR134W]
   Evidence: PMID 12902239

17. aldehyde dehydrogenase (isobutyl alcohol, NAD) (r_0182)
   H+ + isobutyraldehyde + NADH -> isobutanol + NAD  (cytoplasm)
   Genes: ADH5 [YBR145W] or SFA1 [YDL168W] or ADH1 [YOL086C]
   Evidence: PMID 12702265

18. alcohol acetyltransferase (isobutyl alcohol) (r_0161)
   acetyl-CoA + isobutanol -> coenzyme A + isobutyl acetate  (cytoplasm)
   Genes: ATF2 [YGR177C] or ATF1 [YOR377W]
   Evidence: PMID 12957907

19. isobutyl acetate-hydrolyzing esterase (r_0657)
   H2O + isobutyl acetate -> acetate + H+ + isobutanol  (cytoplasm)
   Genes: IAH1 [YOR126C]
   Evidence: PMID 10855721

20. aldehyde dehydrogenase (isobutyl alcohol, NADP) (r_0184)
   H+ + isobutyraldehyde + NADPH -> isobutanol + NADP(+)  (cytoplasm)
   Genes: ADH7 [YCR105W] or ADH6 [YMR318C]
   Evidence: PMID 11742541, 12423374

21. aldehyde dehydrogenase (indole-3-acetaldehyde, NADP) (r_0177)
   H2O + indol-3-ylacetaldehyde + NADP(+) -> 2 H+ + indole-3-acetate + NADPH  (cytoplasm)
   Genes: ALD6 [YPL061W]

22. C-3 sterol dehydrogenase (r_0234)
   NADP(+) + zymosterol intermediate 1c -> carbon dioxide + H+ + NADPH + zymosterol intermediate 2  (cytoplasm)
   Genes: ERG26 [YGL001C]
   Evidence: PMID 22194828

23. C-3 sterol keto reductase (zymosterol) (r_0237)
   H+ + NADPH + zymosterol intermediate 2 -> NADP(+) + zymosterol  (cytoplasm)
   Genes: ERG27 [YLR100W]

24. D-arabinose 1-dehydrogenase (NADP) (r_0321)
   D-arabinose + NADP(+) -> D-arabinono-1,4-lactone + H+ + NADPH  (cytoplasm)
   Genes: ARA1 [YBR149W]

25. D-arabinono-1,4-lactone oxidase (r_0319)
   D-arabinono-1,4-lactone + oxygen <-> dehydro-D-arabinono-1,4-lactone + hydrogen peroxide  (cytoplasm)
   Genes: ALO1 [YML086C]
   Evidence: PMID 10508108

26. glucose 6-phosphate dehydrogenase (r_0466)
   D-glucose 6-phosphate + NADP(+) -> 6-O-phosphono-D-glucono-1,5-lactone + H+ + NADPH  (cytoplasm)
   Genes: ZWF1 [YNL241C]
   Evidence: PMID 2269430

27. glycerol dehydrogenase (NADP-dependent) (r_0487)
   glycerol + NADP(+) -> glycerone + H+ + NADPH  (cytoplasm)
   Genes: GCY1 [YOR120W]
   Evidence: PMID 11113971

28. isocitrate dehydrogenase (NADP) (r_0659)
   isocitrate + NADP(+) <-> 2-oxoglutarate + carbon dioxide + NADPH  (cytoplasm)
   Genes: IDP2 [YLR174W]
   Evidence: PMID 9175438

29. glutamate dehydrogenase (NADP) (r_0471)
   2-oxoglutarate + ammonium + H+ + NADPH -> H2O + L-glutamate + NADP(+)  (cytoplasm)
   Genes: GDH3 [YAL062W] or GDH1 [YOR375C]

30. glutamate dehydrogenase (NAD) (r_0470)
   H2O + L-glutamate + NAD -> 2-oxoglutarate + ammonium + H+ + NADH  (cytoplasm)
   Genes: GDH2 [YDL215C]
   Evidence: PMID 14554197

31. L-erythro-4-hydroxyglutamate:2-oxoglutarate aminotransferase (r_0681)
   2-oxoglutarate + erythro-4-hydroxy-L-glutamic acid -> 4-hydroxy-2-oxoglutarate + L-glutamate  (cytoplasm)
   Genes: AAT2 [YLR027C]

32. glutamine synthetase (r_0476)
   ammonium + ATP + L-glutamate -> ADP + H+ + L-glutamine + phosphate  (cytoplasm)
   Genes: GLN1 [YPR035W]
   Evidence: PMID 9611819

33. glutaminase (r_0475)
   H2O + L-glutamine -> ammonium + L-glutamate  (cytoplasm)
   Evidence: PMID 3309138

34. NAD synthase (r_0768)
   L-glutamine + ATP + deamido-NAD(+) + H2O -> AMP + diphosphate + H+ + NAD + L-glutamate  (cytoplasm)
   Genes: QNS1 [YHR074W]
   Evidence: PMID 12771147

35. ornithine transaminase (r_0819)
   2-oxoglutarate + ornithine -> L-glutamate + L-glutamic 5-semialdehyde  (cytoplasm)
   Genes: CAR2 [YLR438W]

36. L-glutamate 5-semialdehyde dehydratase (r_1887)
   L-glutamic 5-semialdehyde <-> 1-pyrroline-5-carboxylate + H+ + H2O  (cytoplasm)

37. pyrroline-5-carboxylate reductase (r_0957)
   1-pyrroline-5-carboxylate + 2 H+ + NADPH -> L-proline + NADP(+)  (cytoplasm)
   Genes: PRO3 [YER023W]

38. L-allo-threonine dehydrogenase (r_0676)
   L-allothreonine + NADP(+) <-> H+ + L-2-amino-3-oxobutanoate + NADPH  (cytoplasm)
   Genes: ORA1 [YMR226C]
   Evidence: PMID 12535615

39. L-2-amino-3-oxobutanoate decarboxylation (spontaneous) (r_1872)
   H+ + L-2-amino-3-oxobutanoate -> aminoacetone + carbon dioxide  (cytoplasm)

40. Aminoacetone:oxygen oxidoreductase(deaminating)(flavin-containing) (r_0200)
   aminoacetone + H2O + oxygen -> ammonium + hydrogen peroxide + methylglyoxal  (cytoplasm)
   Evidence: PMID 3086094

41. L-serine dehydrogenase (r_0690)
   L-serine + NADP(+) -> H+ + L-alpha-formylglycine + NADPH  (cytoplasm)
   Genes: ORA1 [YMR226C]
   Evidence: PMID 12535615

42. taurine dioxygenase (r_1029)
   2-oxoglutarate + oxygen + taurine -> aminoacetaldehyde + carbon dioxide + H+ + succinate + sulphite  (cytoplasm)
   Genes: JLP1 [YLL057C]
   Evidence: PMID 10482536

43. sulfite reductase (NADPH2) (r_1027)
   5 H+ + 3 NADPH + sulphite + 1e-14 siroheme + 1e-14 Fe4S4 for non-mitochondrial holoproteins -> 3 H2O + hydrogen sulfide + 1e-14 siroheme + 1e-14 Fe4S4 for non-mitochondrial holoproteins  (cytoplasm)
   Genes: MET10 [YFR030W] and MET5 [YJR137C]

44. biotin synthase (r_0229)
   dethiobiotin + polysulphur + 2e-14 Fe4S4 for non-mitochondrial holoproteins <-> biotin + 2 H+ + 2e-14 Fe4S4 for non-mitochondrial holoproteins  (cytoplasm)
   Genes: BIO2 [YGR286C]

45. cis-aconitate(3-) to isocitrate (r_2305)
   cis-aconitate + H2O + 1e-14 Fe4S4 for non-mitochondrial holoproteins <-> isocitrate + 1e-14 Fe4S4 for non-mitochondrial holoproteins  (cytoplasm)
   Genes: ACO1 [YLR304C]
   Evidence: PMID 15975908

46. formation of intermediary Fe-S cluster (r_1374)
   Fe4S4 for non-mitochondrial apoproteins + 2e-14 Fe4S4 for non-mitochondrial holoproteins -> Fe4S4 intermediate for non-mitochondrial apoproteins + 2e-14 Fe4S4 for non-mitochondrial holoproteins  (cytoplasm)
   Genes: CFD1 [YIL003W] and NBP35 [YGL091C] and DRE2 [YKR071C] and TAH18 [YPR048W] and (GRX3 [YDR098C] or GRX4 [YER174C])
   Evidence: PMID 23615440

47. protein maturation by Fe-S cluster transfer (r_1376)
   Fe4S4 intermediate for non-mitochondrial apoproteins + 2e-14 Fe4S4 for non-mitochondrial holoproteins -> Fe4S4 for non-mitochondrial holoproteins + 2e-14 Fe4S4 for non-mitochondrial holoproteins  (cytoplasm)
   Genes: (CIA1 [YDR267C] or CIA2 [YHR122W]) and MET18 [YIL128W] and NAR1 [YNL240C]
   Evidence: PMID 23615440

48. cholestenol delta-isomerase, lumped reaction (r_1682)
   oxygen + S-adenosyl-L-methionine + zymosterol -> ergosta-5,7,22,24(28)-tetraen-3beta-ol + H+ + 2 H2O + S-adenosyl-L-homocysteine  (cytoplasm)

49. lipid pseudoreaction (r_2108)
   0.001583 1-phosphatidyl-1D-myo-inositol + 5.6e-05 14-demethyllanosterol + 0.000417 complex sphingolipid + 9.6e-05 episterol + 0.000125 ergosta-5,7,22,24(28)-tetraen-3beta-ol + 0.0056 ergosterol + 0.000812 ergosterol ester + 0.000206 fatty acid + 0.000114 fecosterol + 3.2e-05 lanosterol + 0.00039 phosphatidyl-L-serine + 0.00288 phosphatidylcholine + 0.000697 phosphatidylethanolamine + 0.000781 triglyceride + 1.5e-05 zymosterol -> lipid  (cytoplasm)
   Evidence: PMID 18687109

50. 3-methyl-2-oxopentanoate decarboxylase (r_0064)
   (S)-3-methyl-2-oxopentanoate + H+ -> 2-methylbutanal + carbon dioxide  (cytoplasm)
   Genes: THI3 [YDL080C] or PDC6 [YGR087C] or PDC1 [YLR044C] or PDC5 [YLR134W]
   Evidence: PMID 12902239

51. aldehyde dehydrogenase (2-methylbutanol, NAD) (r_0166)
   2-methylbutanal + H+ + NADH -> 2-methylbutanol + NAD  (cytoplasm)
   Genes: ADH5 [YBR145W] or SFA1 [YDL168W] or ADH1 [YOL086C]
   Evidence: PMID 12702265

52. alcohol acetyltransferase (2-methylbutanol) (r_0158)
   2-methylbutanol + acetyl-CoA -> 2-methylbutyl acetate + coenzyme A  (cytoplasm)
   Genes: ATF2 [YGR177C] or ATF1 [YOR377W]
   Evidence: PMID 12957907

53. aldehyde dehydrogenase (2-methylbutanol, NADP) (r_0168)
   2-methylbutanal + H+ + NADPH -> 2-methylbutanol + NADP(+)  (cytoplasm)
   Genes: ADH7 [YCR105W] or YPR1 [YDR368W] or ADH6 [YMR318C]
   Evidence: PMID 12210903, 12423374

54. 4-methyl-2-oxopentanoate decarboxylase (r_0072)
   4-methyl-2-oxopentanoate + H+ -> 3-methylbutanal + carbon dioxide  (cytoplasm)
   Genes: THI3 [YDL080C]
   Evidence: PMID 12902239

55. aldehyde dehydrogenase (isoamyl alcohol, NAD) (r_0179)
   3-methylbutanal + H+ + NADH -> isoamylol + NAD  (cytoplasm)
   Genes: ADH5 [YBR145W] or SFA1 [YDL168W] or ADH1 [YOL086C]
   Evidence: PMID 12702265

56. alcohol acetyltransferase (isoamyl alcohol) (r_0160)
   acetyl-CoA + isoamylol -> coenzyme A + isoamyl acetate  (cytoplasm)
   Genes: ATF2 [YGR177C] or ATF1 [YOR377W]
   Evidence: PMID 12957907

57. isoamyl acetate-hydrolyzing esterase (r_0656)
   H2O + isoamyl acetate -> acetate + H+ + isoamylol  (cytoplasm)
   Genes: IAH1 [YOR126C]
   Evidence: PMID 10855721

58. aldehyde dehydrogenase (isoamyl alcohol, NADP) (r_0181)
   3-methylbutanal + H+ + NADPH -> isoamylol + NADP(+)  (cytoplasm)
   Genes: ADH7 [YCR105W] or ADH6 [YMR318C]
   Evidence: PMID 11742541, 12423374

59. 4PP-IP5 depyrophosphorylation to IP6 (r_0073)
   4-diphospho-1D-myo-inositol pentakisphosphate + H2O <-> 2 H+ + myo-inositol hexakisphosphate + phosphate  (cytoplasm)
   Genes: VIP1 [YLR410W] or DDP1 [YOR163W]
   Evidence: PMID 17412958

60. 5-diphosphoinositol-1,2,3,4,6-pentakisphosphate synthase (r_0083)
   ATP + H+ + myo-inositol hexakisphosphate -> 5-diphospho-1D-myo-inositol pentakisphosphate + ADP  (cytoplasm)
   Genes: KCS1 [YDR017C]
   Evidence: PMID 11956213

61. 5-diphosphoinositol-1,2,3,4,6-pentakisphosphate diphosphohydrolase (r_0082)
   5-diphospho-1D-myo-inositol pentakisphosphate + H2O -> 2 H+ + myo-inositol hexakisphosphate + phosphate  (cytoplasm)
   Genes: DDP1 [YOR163W]
   Evidence: PMID 10419486

62. 6PP-IP5 depyrophosphorylation to IP6 (r_0092)
   6-diphospho-1D-myo-inositol pentakisphosphate + H2O <-> 2 H+ + myo-inositol hexakisphosphate + phosphate  (cytoplasm)
   Genes: VIP1 [YLR410W] or DDP1 [YOR163W]
   Evidence: PMID 17412958

63. 5PP-IP5 pyrophosphorylation to 4,5-PP2-IP4 (r_0088)
   5-diphospho-1D-myo-inositol pentakisphosphate + 2 H+ + phosphate <-> 4,5-bis(diphospho)-1D-myo-inositol tetrakisphosphate + H2O  (cytoplasm)
   Genes: VIP1 [YLR410W]
   Evidence: PMID 17412958

64. 5PP-IP5 pyrophosphorylation to 5,6-PP2-IP4 (r_0089)
   5-diphospho-1D-myo-inositol pentakisphosphate + 2 H+ + phosphate <-> 5,6-bis(diphospho)-1D-myo-inositol tetrakisphosphate + H2O  (cytoplasm)
   Genes: VIP1 [YLR410W]
   Evidence: PMID 17412958

65. diphosphoinositol-1,3,4,6-tetrakisphosphate diphosphohydrolase (r_0357)
   5,6-bis(diphospho)-1D-myo-inositol tetrakisphosphate + 3 H2O -> 6 H+ + myo-inositol 1,3,4,5,6-pentakisphosphate + 3 phosphate  (cytoplasm)
   Genes: DDP1 [YOR163W]
   Evidence: PMID 10419486

66. diphosphoinositol-1,3,4,6-tetrakisphosphate synthase (r_0358)
   ATP + 5 H+ + myo-inositol 1,3,4,5,6-pentakisphosphate + 2 phosphate -> 5,6-bis(diphospho)-1D-myo-inositol tetrakisphosphate + ADP + 2 H2O  (cytoplasm)
   Genes: KCS1 [YDR017C]
   Evidence: PMID 11956213

67. 4PP-IP5 pyrophosphorylation to 4,5-PP2-IP4 (r_0074)
   4-diphospho-1D-myo-inositol pentakisphosphate + ATP + 2 H+ -> 4,5-bis(diphospho)-1D-myo-inositol tetrakisphosphate + ADP + H2O  (cytoplasm)
   Genes: KCS1 [YDR017C]
   Evidence: PMID 17412958

68. 6PP-IP5 pyrophosphorylation to 5,6-PP2-IP4 (r_0093)
   6-diphospho-1D-myo-inositol pentakisphosphate + ATP + 2 H+ -> 5,6-bis(diphospho)-1D-myo-inositol tetrakisphosphate + ADP + H2O  (cytoplasm)
   Genes: KCS1 [YDR017C]
   Evidence: PMID 17412958

69. acetohydroxy acid isomeroreductase (r_0096)
   2-acetyllactic acid + H+ + NADPH -> (R)-2,3-dihydroxy-3-methylbutanoate + NADP(+)  (mitochondrion)
   Genes: ILV5 [YLR355C]
   Evidence: PMID 8972574

70. aldehyde dehydrogenase (indole-3-acetaldehyde, NADP) (r_0178)
   H2O + indol-3-ylacetaldehyde + NADP(+) -> 2 H+ + indole-3-acetate + NADPH  (mitochondrion)
   Genes: ALD5 [YER073W] or ALD4 [YOR374W]
   Evidence: PMID 9675847

71. acetyl-CoA C-acetyltransferase (r_0103)
   2 acetyl-CoA -> acetoacetyl-CoA + coenzyme A  (cytoplasm)
   Genes: ERG10 [YPL028W]

72. aconitase (r_0117)
   2-methylcitrate <-> (2S,3R)-3-hydroxybutane-1,2,3-tricarboxylic acid  (mitochondrion)
   Genes: PDH1 [YPR002W]
   Evidence: PMID 16332871

73. acyl carrier protein synthase (r_0119)
   coenzyme A + H2O -> adenosine 3',5'-bismonophosphate + 2 H+ + pantetheine 4'-phosphate  (mitochondrion)
   Genes: PPT2 [YPL148C]

74. panthetheine-phosphate adenylyltransferase (r_1997)
   ATP + H+ + pantetheine 4'-phosphate -> 3'-dephospho-CoA + diphosphate  (mitochondrion)

75. acyl-CoA oxidase (hexacosanoyl-CoA) (r_0122)
   hexacosanoyl-CoA + oxygen -> hydrogen peroxide + trans-hexacos-2-enoyl-CoA  (peroxisome)
   Genes: POX1 [YGL205W]

76. 2-enoyl-CoA hydratase (3-hydroxyhexacosanoyl-CoA) (r_2253)
   trans-hexacos-2-enoyl-CoA + H2O -> (S)-3-hydroxyhexacosanoyl-CoA  (peroxisome)
   Genes: FOX2 [YKR009C]
   Evidence: PMID 12697341

77. 3-hydroxyacyl-CoA dehydrogenase (3-oxohexacosanoyl-CoA) (r_2270)
   (S)-3-hydroxyhexacosanoyl-CoA + NAD -> NADH + H+ + 3-oxohexacosanoyl-CoA  (peroxisome)
   Genes: FOX2 [YKR009C]
   Evidence: PMID 12697341

78. acetyl-CoA C-acyltransferase (tetracosanoyl-CoA) (r_0101)
   3-oxohexacosanoyl-CoA + coenzyme A -> acetyl-CoA + tetracosanoyl-CoA  (peroxisome)
   Genes: POT1 [YIL160C]

79. carnitine O-acetyltransferase (r_0253)
   (R)-carnitine + acetyl-CoA -> coenzyme A + O-acetylcarnitine  (peroxisome)
   Genes: CAT2 [YML042W]

80. citrate synthase, peroxisomal (r_0301)
   acetyl-CoA + H2O + oxaloacetate -> citrate + coenzyme A + H+  (peroxisome)
   Genes: CIT2 [YCR005C]
   Evidence: PMID 10587442

81. acyl-CoA oxidase (tetracosanoyl-CoA) (r_2241)
   tetracosanoyl-CoA + oxygen -> hydrogen peroxide + trans-tetracos-2-enoyl-CoA  (peroxisome)
   Genes: POX1 [YGL205W]
   Evidence: PMID 12697341

82. 2-enoyl-CoA hydratase (3-hydroxytetracosanoyl-CoA) (r_2259)
   trans-tetracos-2-enoyl-CoA + H2O -> (R)-3-hydroxytetracosanoyl-CoA  (peroxisome)
   Genes: FOX2 [YKR009C]
   Evidence: PMID 12697341

83. 3-hydroxyacyl-CoA dehydrogenase (3-oxotetracosanoyl-CoA) (r_2276)
   (R)-3-hydroxytetracosanoyl-CoA + NAD -> NADH + H+ + 3-oxotetracosanoyl-CoA  (peroxisome)
   Genes: FOX2 [YKR009C]
   Evidence: PMID 12697341

84. acetyl-CoA C-acyltransferase (docosanoyl-CoA) (r_2288)
   3-oxotetracosanoyl-CoA + coenzyme A -> acetyl-CoA + docosanoyl-CoA  (peroxisome)
   Genes: POT1 [YIL160C]
   Evidence: PMID 12697341

85. acyl-CoA oxidase (docosanoyl-CoA) (r_2240)
   docosanoyl-CoA + oxygen -> hydrogen peroxide + trans-docos-2-enoyl-CoA  (peroxisome)
   Genes: POX1 [YGL205W]
   Evidence: PMID 12697341

86. 2-enoyl-CoA hydratase (3-hydroxydocosanoyl-CoA) (r_2258)
   trans-docos-2-enoyl-CoA + H2O -> (R)-3-hydroxydocosanoyl-CoA  (peroxisome)
   Genes: FOX2 [YKR009C]
   Evidence: PMID 12697341

87. 3-hydroxyacyl-CoA dehydrogenase (3-oxodocosanoyl-CoA) (r_2275)
   (R)-3-hydroxydocosanoyl-CoA + NAD -> NADH + H+ + 3-oxodocosanoyl-CoA  (peroxisome)
   Genes: FOX2 [YKR009C]
   Evidence: PMID 12697341

88. acetyl-CoA C-acyltransferase (icosanoyl-CoA) (r_2287)
   3-oxodocosanoyl-CoA + coenzyme A -> acetyl-CoA + icosanoyl-CoA  (peroxisome)
   Genes: POT1 [YIL160C]
   Evidence: PMID 12697341

89. acyl-CoA oxidase (icosanoyl-CoA) (r_2239)
   icosanoyl-CoA + oxygen -> hydrogen peroxide + trans-icos-2-enoyl-CoA  (peroxisome)
   Genes: POX1 [YGL205W]
   Evidence: PMID 12697341

90. 2-enoyl-CoA hydratase (3-hydroxyicosanoyl-CoA) (r_2257)
   trans-icos-2-enoyl-CoA + H2O -> (R)-3-hydroxyicosanoyl-CoA  (peroxisome)
   Genes: FOX2 [YKR009C]
   Evidence: PMID 12697341

91. 3-hydroxyacyl-CoA dehydrogenase (3-oxoicosanoyl-CoA) (r_2274)
   (R)-3-hydroxyicosanoyl-CoA + NAD -> NADH + H+ + 3-oxoicosanoyl-CoA  (peroxisome)
   Genes: FOX2 [YKR009C]
   Evidence: PMID 12697341

92. acetyl-CoA C-acyltransferase (stearoyl-CoA) (r_2286)
   3-oxoicosanoyl-CoA + coenzyme A -> acetyl-CoA + stearoyl-CoA  (peroxisome)
   Genes: POT1 [YIL160C]
   Evidence: PMID 12697341

93. acyl-CoA oxidase (octadecanoyl-CoA) (r_0124)
   oxygen + stearoyl-CoA -> hydrogen peroxide + trans-octadec-2-enoyl-CoA  (peroxisome)
   Genes: POX1 [YGL205W]

94. 2-enoyl-CoA hydratase (3-hydroxyoctadecanoyl-CoA) (r_2252)
   trans-octadec-2-enoyl-CoA + H2O -> 3-hydroxyoctadecanoyl-CoA  (peroxisome)
   Genes: FOX2 [YKR009C]
   Evidence: PMID 12697341

95. 3-hydroxyacyl-CoA dehydrogenase (3-oxooctadecanoyl-CoA) (r_2269)
   3-hydroxyoctadecanoyl-CoA + NAD -> NADH + H+ + 3-oxooctadecanoyl-CoA  (peroxisome)
   Genes: FOX2 [YKR009C]
   Evidence: PMID 12697341

96. acetyl-CoA C-acyltransferase (palmitoyl-CoA) (r_0100)
   3-oxooctadecanoyl-CoA + coenzyme A -> acetyl-CoA + palmitoyl-CoA  (peroxisome)
   Genes: POT1 [YIL160C]

97. acyl-CoA oxidase (hexadecanoyl-CoA) (r_0123)
   oxygen + palmitoyl-CoA -> hexadec-2-enoyl-CoA + hydrogen peroxide  (peroxisome)
   Genes: POX1 [YGL205W]

98. 2-enoyl-CoA hydratase (3-hydroxyhexadecanoyl-CoA) (r_2251)
   hexadec-2-enoyl-CoA + H2O -> (S)-3-hydroxypalmitoyl-CoA  (peroxisome)
   Genes: FOX2 [YKR009C]
   Evidence: PMID 12697341

99. 3-hydroxyacyl-CoA dehydrogenase (3-oxohexadecanoyl-CoA) (r_2268)
   (S)-3-hydroxypalmitoyl-CoA + NAD -> NADH + H+ + 3-oxopalmitoyl-CoA  (peroxisome)
   Genes: FOX2 [YKR009C]
   Evidence: PMID 12697341

100. fatty-acid--CoA ligase (octadecanoate), peroxisome (r_2207)
   ATP + coenzyme A + stearate <-> AMP + diphosphate + stearoyl-CoA  (peroxisome)
   Genes: FAA2 [YER015W]
   Evidence: PMID 22345606

101. adenine deaminase (r_0138)
   adenine + H+ + H2O -> ammonium + hypoxanthine  (cytoplasm)
   Genes: AAH1 [YNL141W]

102. inosine phosphorylase (r_0951)
   inosine + phosphate <-> alpha-D-ribose 1-phosphate + hypoxanthine  (cytoplasm)
   Genes: PNP1 [YLR209C]
   Evidence: PMID 23670538

103. phosphopentomutase (r_0907)
   alpha-D-ribose 1-phosphate <-> ribose-5-phosphate  (cytoplasm)
   Genes: PGM1 [YKL127W] or PGM2 [YMR105C] or PRM15 [YMR278W]

104. phosphoribosylpyrophosphate synthetase (r_0916)
   ATP + ribose-5-phosphate -> AMP + H+ + PRPP  (cytoplasm)
   Genes: (PRS4 [YBL068W] and PRS5 [YOL061W]) or (PRS2 [YER099C] and PRS5 [YOL061W]) or (PRS3 [YHL011C] and PRS1 [YKL181W])
   Evidence: PMID 10212224

105. ribose-5-phosphate isomerase (r_0982)
   D-ribulose 5-phosphate <-> ribose-5-phosphate  (cytoplasm)
   Genes: RKI1 [YOR095C]
   Evidence: PMID 9763699

106. transketolase 1 (r_1049)
   D-xylulose 5-phosphate + ribose-5-phosphate <-> glyceraldehyde 3-phosphate + sedoheptulose 7-phosphate  (cytoplasm)
   Genes: TKL2 [YBR117C] or TKL1 [YPR074C]
   Evidence: PMID 8268320

107. fructose-bisphosphate aldolase (r_0450)
   D-fructose 1,6-bisphosphate <-> dihydroxyacetone phosphate + glyceraldehyde 3-phosphate  (cytoplasm)
   Genes: FBA1 [YKL060C]
   Evidence: PMID 8435847

108. triose-phosphate isomerase (r_1054)
   dihydroxyacetone phosphate <-> glyceraldehyde 3-phosphate  (cytoplasm)
   Genes: TPI1 [YDR050C]
   Evidence: PMID 6759603

109. glyceraldehyde-3-phosphate dehydrogenase (r_0486)
   glyceraldehyde 3-phosphate + NAD + phosphate <-> 1,3-bisphospho-D-glycerate + H+ + NADH  (cytoplasm)
   Genes: TDH3 [YGR192C] or TDH1 [YJL052W] or TDH2 [YJR009C]
   Evidence: PMID 3905788

110. transaldolase (r_1048)
   glyceraldehyde 3-phosphate + sedoheptulose 7-phosphate <-> D-erythrose 4-phosphate + D-fructose 6-phosphate  (cytoplasm)
   Genes: TAL1 [YLR354C]
   Evidence: PMID 8300619

111. transketolase 2 (r_1050)
   D-erythrose 4-phosphate + D-xylulose 5-phosphate <-> D-fructose 6-phosphate + glyceraldehyde 3-phosphate  (cytoplasm)
   Genes: TKL2 [YBR117C] or TKL1 [YPR074C]

112. 6-phosphofructo-2-kinase (r_0090)
   ATP + D-fructose 6-phosphate -> ADP + beta-D-fructose 2,6-bisphosphate + H+  (cytoplasm)
   Genes: PFK26 [YIL107C] or PFK27 [YOL136C]

113. fructose-2,6-bisphosphate 2-phosphatase (r_0448)
   beta-D-fructose 2,6-bisphosphate + H2O -> D-fructose 6-phosphate + phosphate  (cytoplasm)
   Genes: FBP26 [YJL155C]

114. glucose-6-phosphate isomerase (r_0467)
   D-glucose 6-phosphate <-> D-fructose 6-phosphate  (cytoplasm)
   Genes: PGI1 [YBR196C]
   Evidence: PMID 8435847

115. mannose-6-phosphate isomerase (r_0723)
   D-mannose 6-phosphate <-> D-fructose 6-phosphate  (cytoplasm)
   Genes: PMI40 [YER003C]

116. methylglyoxal synthase (r_1936)
   dihydroxyacetone phosphate -> methylglyoxal + phosphate  (cytoplasm)

117. phosphofructokinase (s7p) (r_0887)
   ATP + sedoheptulose 7-phosphate -> ADP + H+ + sedoheptulose 1,7-bisphosphate  (cytoplasm)
   Genes: PFK1 [YGR240C] and PFK2 [YMR205C]

118. yUMP synthetase (r_1095)
   ribose-5-phosphate + uracil <-> H2O + pseudouridine 5'-phosphate  (cytoplasm)
   Genes: DEG1 [YFL001W] or PUS2 [YGL063W] or PUS4 [YNL292W] or PUS1 [YPL212C]

119. thiazole phosphate synthesis (ribose 5-phosphate) (r_2070)
   H+ + L-cysteine + L-glycine + O-acetyl-L-homoserine + ribose-5-phosphate -> 4-methyl-5-(2-phosphonooxyethyl)thiazole + acetate + ammonium + carbon dioxide + gamma-aminobutyrate + 3 H2O + pyruvate  (cytoplasm)

120. pyruvate decarboxylase (r_0959)
   H+ + pyruvate -> acetaldehyde + carbon dioxide  (cytoplasm)
   Genes: PDC6 [YGR087C] or PDC1 [YLR044C] or PDC5 [YLR134W]

121. acetaldehyde condensation (r_0095)
   2 acetaldehyde -> (R)-acetoin  (cytoplasm)
   Genes: PDC6 [YGR087C] or PDC1 [YLR044C] or PDC5 [YLR134W]
   Evidence: PMID 12902239

122. pyruvate decarboxylase (acetoin-forming) (r_0960)
   acetaldehyde + H+ + pyruvate -> (R)-acetoin + carbon dioxide  (cytoplasm)
   Genes: PDC6 [YGR087C] or PDC1 [YLR044C] or PDC5 [YLR134W]
   Evidence: PMID 12902239

123. guanosine phosphorylase (r_0949)
   guanosine + phosphate <-> alpha-D-ribose 1-phosphate + guanine  (cytoplasm)
   Genes: PNP1 [YLR209C]
   Evidence: PMID 23670538

124. pyrimidine-nucleoside phosphorylase (uracil) (r_2031)
   phosphate + uridine <-> alpha-D-ribose 1-phosphate + uracil  (cytoplasm)

125. guanine deaminase (r_0526)
   guanine + H+ + H2O -> 9H-xanthine + ammonium  (cytoplasm)
   Genes: GUD1 [YDL238C]
   Evidence: PMID 15565584

126. adenosine monophosphate deaminase (r_0143)
   AMP + H+ + H2O -> ammonium + IMP  (cytoplasm)
   Genes: AMD1 [YML035C]

127. adenylate kinase (GTP) (r_0150)
   AMP + GTP <-> ADP + GDP  (mitochondrion)
   Genes: ADK2 [YER170W]

128. ADP-ribose 2,3-cyclic phosphodiesterase (r_0155)
   2',3'-cyclic AMP + H+ + H2O -> adenosine 2'-phosphate  (cytoplasm)
   Genes: CPD1 [YGR247W]
   Evidence: PMID 10734185

129. aldehyde dehydrogenase (2-methylbutanol, NAD) (r_0167)
   2-methylbutanal + H+ + NADH -> 2-methylbutanol + NAD  (mitochondrion)
   Genes: ADH4 [YGL256W] or ADH3 [YMR083W]
   Evidence: PMID 12499363

130. aldehyde dehydrogenase (2-phenylethanol, NADP) (r_0171)
   H+ + NADPH + phenylacetaldehyde -> 2-phenylethanol + NADP(+)  (cytoplasm)
   Genes: ADH7 [YCR105W] or ADH6 [YMR318C]
   Evidence: PMID 11742541, 12423374

131. alcohol acetyltransferase (phenylethanol alcohol) (r_0162)
   2-phenylethanol + acetyl-CoA -> coenzyme A + phenethyl acetate  (cytoplasm)
   Genes: ATF2 [YGR177C] or ATF1 [YOR377W]
   Evidence: PMID 12957907

132. aldehyde dehydrogenase (isoamyl alcohol, NAD) (r_0180)
   3-methylbutanal + H+ + NADH -> isoamylol + NAD  (mitochondrion)
   Genes: ADH4 [YGL256W] or ADH3 [YMR083W]
   Evidence: PMID 12499363

133. aldehyde dehydrogenase (isobutyl alcohol, NAD) (r_0183)
   H+ + isobutyraldehyde + NADH -> isobutanol + NAD  (mitochondrion)
   Genes: ADH4 [YGL256W] or ADH3 [YMR083W]
   Evidence: PMID 12499363

134. allantoinase, reaction (r_0190)
   allantoin + H2O <-> allantoate + H+  (cytoplasm)
   Genes: DAL1 [YIR027C]
   Evidence: PMID 4604238

135. allantoate amidinohydrolase (r_0189)
   allantoate + H2O <-> urea + ureidoglycolic acid  (cytoplasm)
   Genes: DAL2 [YIR029W]
   Evidence: PMID 4604238

136. ureidoglycolate hydrolase (r_1076)
   2 H+ + H2O + ureidoglycolic acid -> 2 ammonium + carbon dioxide + glyoxylate  (cytoplasm)
   Genes: DAL3 [YIR032C]
   Evidence: PMID 1776360

137. allophanate hydrolase (r_0191)
   3 H+ + H2O + urea-1-carboxylic acid -> 2 ammonium + 2 carbon dioxide  (cytoplasm)
   Genes: DUR12 [YBR208C]

138. alpha 1,2-mannosyltransferase (r_0192)
   beta-D-mannosyldiacetylchitobiosyldiphosphodolichol + GDP-alpha-D-mannose -> alpha-D-mannosyl-beta-D-mannosyldiacetylchitobiosyldiphosphodolichol + GDP + H+  (Golgi)
   Genes: KTR4 [YBR199W] or KTR3 [YBR205W] or KRE2 [YDR483W] or YUR1 [YJL139C] or KTR2 [YKR061W] or KTR5 [YNL029C] or KTR1 [YOR099W] or KTR6 [YPL053C]
   Evidence: PMID 14752117, 21623372, 8631921, 9020857

139. alpha,alpha-trehalase (r_0193)
   H2O + trehalose -> 2 D-glucose  (vacuole)
   Genes: ATH1 [YPR026W]

140. alpha,alpha-trehalase (r_0194)
   H2O + trehalose -> 2 D-glucose  (cytoplasm)
   Genes: NTH1 [YDR001C]
   Evidence: PMID 8764988

141. alpha,alpha-trehalose-phosphate synthase (UDP-forming) (r_0195)
   D-glucose 6-phosphate + UDP-D-glucose -> alpha,alpha-trehalose 6-phosphate + H+ + UDP  (cytoplasm)
   Genes: (TPS1 [YBR126C] and TPS2 [YDR074W] and TSL1 [YML100W]) or (TPS1 [YBR126C] and TPS2 [YDR074W] and TPS3 [YMR261C])
   Evidence: PMID 21623372

142. amidase (r_0199)
   4-guanidinobutanamide + H2O -> 4-guanidinobutanoic acid + ammonium  (cytoplasm)
   Genes: HER2 [YMR293C]

143. arginase (r_0206)
   H2O + L-arginine -> ornithine + urea  (cytoplasm)
   Genes: CAR1 [YPL111W]

144. ornithine carbamoyltransferase (r_0816)
   carbamoyl phosphate + ornithine -> H+ + L-citrulline + phosphate  (cytoplasm)
   Genes: ARG3 [YJL088W]

145. ornithine decarboxylase (r_0817)
   H+ + ornithine -> carbon dioxide + putrescine  (cytoplasm)
   Genes: SPE1 [YKL184W]

146. ATP adenylyltransferase (r_0223)
   ADP + GTP + H+ -> P1-(5'-adenosyl),P4-(5'-guanosyl) tetraphosphate + phosphate  (cytoplasm)
   Genes: APA1 [YCL050C]

147. ATP adenylyltransferase (r_0224)
   GDP + GTP + H+ -> P(1),P(4)-bis(5'-guanosyl) tetraphosphate + phosphate  (cytoplasm)
   Genes: APA1 [YCL050C]

148. beta-1,4 mannosyltransferase (r_0228)
   GDP-alpha-D-mannose + N,N'-diacetylchitobiosyldiphosphodolichol -> beta-D-mannosyldiacetylchitobiosyldiphosphodolichol + GDP  (cytoplasm)
   Genes: ALG1 [YBR110W]
   Evidence: PMID 6368538

149. C-3 sterol dehydrogenase (4-methylzymosterol) (r_0235)
   4beta-methylzymosterol-4alpha-carboxylic acid + NAD -> 3-dehydro-4-methylzymosterol + carbon dioxide + H+ + NADH  (cytoplasm)
   Genes: ERG26 [YGL001C]

150. carnitine O-acetyltransferase (r_0252)
   (R)-carnitine + acetyl-CoA -> coenzyme A + O-acetylcarnitine  (cytoplasm)
   Genes: YAT1 [YAR035W] or YAT2 [YER024W]
   Evidence: PMID 11329169

151. carnitine O-acetyltransferase (r_0254)
   coenzyme A + O-acetylcarnitine -> (R)-carnitine + acetyl-CoA  (mitochondrion)
   Genes: CAT2 [YML042W]

152. acetyl-CoA C-acetyltransferase (r_0104)
   2 acetyl-CoA -> acetoacetyl-CoA + coenzyme A  (mitochondrion)
   Genes: ERG10 [YPL028W]

153. citrate synthase (r_0300)
   acetyl-CoA + H2O + oxaloacetate -> citrate + coenzyme A + H+  (mitochondrion)
   Genes: CIT1 [YNR001C] or CIT3 [YPR001W]
   Evidence: PMID 9140965